Facilitating tumor cells recognition by innate immune cells
Cellular mechanisms of combining innate immunity activation with PD-1/PD-L1 blockade in treatment of colorectal cancer. Qi Xie, et al. Mol Cancer. 2024;23(NA). PMC11555832, F4

Facilitating tumor cells recognition by innate immune cells. Antimicrobial immunity not only contribute to the recognition of bacterial or viral infections but also is involved in tumor cells recognition. For instance, nucleic acids released by killed tumor cells elicit anti-tumor immune response via nucleic-acid sensing receptors, such as endosomal Toll-like receptors (TLRs), RIG-I-like receptors (RLRs) and STING (stimulator of interferon gene). TLR3, TLR7, TLR8 and TLR9 are endosomally expressed while TLR4 is expressed on cell surface. TLR3 and TLR4 signal induces the production of type I IFNs via TRIF-TRAF6-IRF3 pathway, besides, TLR3 signal induce inflammatory cytokines and chemokines production via TRIF-TRAF6-NF-κB pathway. TLR7, TLR 8 and TLR9 active IRF7 and NF-κB pathways via MyD88 and downstream TARF3/6. dsRNA stimulates IRF3 and NF-κB pathways via RIG-I and MDA5 signal and downstream MAVS, while dsDNA/ssDNA activates NF-κB and IRF3 pathway through cGAS-STING signal. Antimicrobial immune can be activated by synthetic immunostimulatory products which resemble immune factors after bacterial or viral infection. Various products were aimed to increase type I IFNs and inflammatory mediators which activate tumor killing-medicated by NK cells and cDC1 recruitment to tumor site. Besides, these products could kill tumor directly whereby releasing tumor antigens, or inducing DCs maturation directly or indirectly. Released tumor antigens was presented to matured DCs and amplified bioprocess was further induced which includes generation of tumor-specific CD8 T cells, production of pro-inflammatory cytokines and chemokines, the increase of and phagocytosis and cytotoxicity. Preclinical advances have found that monotherapy targeting of TLRs, STING or RLRs by intratumoral injection or systemic administration has yielded promising findings, and combination of immune agonist and PD-1/PD-L1 blockade in CRC further enhanced anti-tumor efficacy in CRC, such as TLR3 agonist, OVA/agonistic TLR4, LPS trap, TLR7/8 agonist, TLR9 agonist, LGG, Fusobacterium nucleatum, RIG-1 and microbiome plus OVA

Possible Homo sapiens genes, matched automatically to the figure's text: TLR4, TLR7, TLR8, TLR3, TLR9, MYD88, TRAF6, TRAF2, TRAF3, 100187907, CGAS, RIGI, IRF7, IRF3
